Text mining of the figure suggests these Homo sapiens genes: ATRX, ENG, WRN, BLM

Caption: Initial steps of HR (see explanations in the text) result in formation of Joint molecules (D-loops) that are further extended by DNA polymerase and processed afterward through the two major pathways, SDSA or DSBR. (A) Repair of DSB through the synthesis dependent strand annealing (SDSA) mechanism resuls in non-crossover recombinants. Dissociation of extended D-loop by branch migration is a crucial step of the SDSA mechanism. (B) The double-stranded break repair (DSBR) mechanism, which is more frequent during meiosis, results in crossover recombinants. DSB repair by HR generates Holliday junctions, which may branch migrate along the DNA axis. After second end capture, branch migration would either stabilize double D-loops by increasing the length of DNA heteroduplex or cause their dissociation channeling recombination intermediates through the double D-loop dissociation (DDD) mechanism into the SDSA pathway [].
Paper: Rad54, the Motor of Homologous Recombination. Alexander V. Mazin, et al. DNA Repair (Amst). ;9(3):286-302. PMC2827677, F1
Pathway figure: Rad54, the Motor of Homologous Recombination
